TFEB regulation and lysosomal function
Relationship between lysosomal dyshomeostasis and progression of diabetic kidney disease. Man Wu, et al. Cell Death Dis. 2021 Nov;12(11):958. PMC8523726, F1

A Under physiological (nutrient) conditions, phosphorylated TFEB is inactive and degradation occurs via the proteasomal pathway. Under starvation or stress, TFEB is activated by kinase inactivation or phosphatase activation-mediated dephosphorylation, and is subsequently transferred to the nucleus to upregulate the expression of its target genes. TFEB acetylation at K274 and K279 blocks TFEB nucleation–,. B Lysosomes have several biological functions, including membrane repair, secretion, energy metabolism, and signal transduction,–. AMPK, adenosine 5′-monophosphate (AMP)-activated protein kinase; ROS, reactive oxygen species; STUB1, STIP1-homologous U-Box containing protein 1; TFEB, transcription factor EB.
